probable transcriptional regulator (PA2577)

Organism: Pseudomonas aeruginosa PAO1
Location: Cytoplasmic
General function: regulation of transcription, DNA-templated
Specific function: sequence-specific DNA binding, sequence-specific DNA binding transcription factor activity

Gene Ontology
Component: intracellular
Function: sequence-specific DNA binding; sequence-specific DNA binding transcription factor activity
Process: regulation of transcription, DNA-templated